# PLXNB3
Type: protein
Organism: Homo sapiens
Identifier: Q9ULL4
Protein name: Plexin-B3

Targets:
PLXNB3 up-regulates the activity of FSCN1 (indirect). PMID 21706053
PLXNB3 up-regulates the activity of ARHGDIA by binding. PMID 20696765